Il23a (MGI:MGI:1932410)
Organism: Mus musculus
Type: Gene Ontology causal activity model

Annotated activities:
- Il23a acts causally upstream of or within T cell proliferation [PMID 16982811]
- Il23a acts causally upstream of or within positive regulation of transcription by RNA polymerase II [PMID 19666510]
Other statements:
- Il23a (located in extracellular region (part of keratinocyte)) [PMID 21148126]